Enzyme: devS
Species: Mycobacterium tuberculosis
Database: iPTMnet
Note: the organism is that of the substrates

Substrates (phosphorylation sites) (1):
- devS (two component sensor histidine kinase DevS): H395 (UniProt); PMID 15033981
